MetaCyc pathway class: Phenolic Compound Degradation

ModelSEED biochemistry holds 116 reactions in this class.

Broader classes: Aromatic Compound Degradation; Degradation/Utilization/Assimilation

Narrower classes: 2-Nitrophenol Degradation; 4-Nitrophenol Degradation; Nitrophenol Degradation; Phenol Degradation; Phenylacetate Degradation; Phenylethylamine Degradation; Phenylpropanoid Derivative Degradation

Pathways whose reactions all fall in this class (26):
- 2,4,6-trinitrophenol and 2,4-dinitrophenol degradation (7 reactions)
- 2-nitrophenol degradation (2 reactions)
- 3-phenylpropanoate and 3-(3-hydroxyphenyl)propanoate degradation to 2-hydroxypentadienoate (6 reactions)
- 3-phenylpropanoate degradation (12 reactions)
- 4-coumarate degradation (aerobic) (7 reactions)
- 4-coumarate degradation (anaerobic) (9 reactions)
- 4-ethylphenol degradation (anaerobic) (8 reactions)
- 4-nitrophenol degradation I (9 reactions)
- 4-nitrophenol degradation II (9 reactions)
- baicalein degradation (hydrogen peroxide detoxification) (4 reactions)
- bisphenol A degradation (5 reactions)
- cinnamate and 3-hydroxycinnamate degradation to 2-hydroxypentadienoate (6 reactions)
- coniferin metabolism (4 reactions)
- coumarin metabolism (to melilotic acid) (3 reactions)
- ferulate degradation (3 reactions)
- furcatin degradation (1 reactions)
- gentisate degradation I (3 reactions)
- phenol degradation I (aerobic) (1 reactions)
- phenol degradation II (anaerobic) (5 reactions)
- phenylacetate degradation I (aerobic) (11 reactions)
- phenylacetate degradation II (anaerobic) (13 reactions)
- phenylethylamine degradation I (3 reactions)
- phenylethylamine degradation II (3 reactions)
- resveratrol degradation (1 reactions)
- superpathway of phenylethylamine degradation (14 reactions)
- trans-caffeate degradation (aerobic) (4 reactions)